Complex regulation of HSC – and possibly hibernators – cell cycle entry
Unraveling the Big Sleep: Molecular Aspects of Stem Cell Dormancy and Hibernation. Itamar B. Dias, et al. Front Physiol. 2021;12:624950. PMC8047423, FIGURE 1

The complex regulation of HSC – and possibly hibernators – cell cycle entry. Cyclin-CDK complexes drive the progression of the cell cycle. Their inhibition forces entry into quiescence from G1 into the G0 phase of the cell, mainly by the action of cyclin-dependent kinase inhibitors (CKI) from the INK and CIP/KIP family. Various pathways converge on the CKIs, thus instituting quiescence. Low activity of the PI3K/Akt/mTOR pathway is vital to enter quiescence, mainly through the inhibition of cyclin-D-CDK4/6 complexes and suppression of the Rb-E2F pathway. This pathway is massively regulated, primarily through inhibition by the tumor suppressors phosphatase and tensin homolog (PTEN) and tuberous sclerosis proteins 1 and 2 (TSC1/2). Furthermore, the activity of the cyclin D-CDK4/6 complexes is inhibited both by the Ink4 and CIP/KIP CKIs. The Cyclin E-CDK2 complex regulates progression from the G1 to the S phase, and it is mainly regulated by the CIP/KIP family of CKIs, as well as by tumor suppressors from the retinoblastoma protein family (Rb, p107, p130). Extrinsic signals activate the transcription factors HES1, JunB and FOXO3a expression, which in turn regulate the transcription of the CIP/KIP family members. Moreover, entry into cellular quiescence is also subject to regulation via the tumor suppressor p53, as a response to cellular damage. Solid arrows indicate direct activation pathways, solid T-lines indicate inhibitory pathways and dashed arrows indicate transcriptional regulation activity.

Text mining of the figure suggests these Homo sapiens genes: PTEN, HES1, JUNB, FOXO3, MTOR, ULK1, CDK4, CDK6, CDK2
